Class: enzyme

Ligands:
- MELK-TI (inhibitor, inhibition; pIC50 6.1; human; PMID 25589925)
- MNK1 inhibitor (inhibitor, inhibition; pIC50 5.8; human; PMID 20722422)
- compound 20j [PMID: 38564512] (inhibitor, inhibition; pIC50 9.4; human; PMID 38564512)
- compound 2j [PMID: 41873579] (inhibitor, inhibition; pIC50 8.5; human; PMID 41873579)
- tinodasertib (inhibitor, inhibition; pIC50 7.1; human; PMID 29683667)
- tomivosertib (inhibitor, inhibition; pIC50 9.0; human; PMID 29526098)

Target: MAPK interacting serine/threonine kinase 2
Family: MKN subfamily
Genes: human MKNK2; mouse Mknk2; rat Mknk2